MNXR132541: reaction in the MetaNetX namespace

Reaction: GbE (MNXM164792) + CO (MNXM726637) = GbE-CO complex (MNXM167787)
Not balanced or not checked.
Compounds:
- GbE (MNXM164792; sabiorkM:29732)
- CO (MNXM726637; chebi:17245), CO, charge 0, SMILES [C-]#[O+]
- GbE-CO complex (MNXM167787; sabiorkM:29731)

The same reaction in each source database:
- SABIO-RK 14012: Carbon monoxide + GbE = GbE-CO complex
